MNXR159659: Monogalactosyldiacylglycerol synthase(20:5(5Z,8Z,11Z,14Z,17Z)/16:3(6Z,9Z,12Z))

Reaction: 1,2-Diacyl-sn-glycerol(20:5(5Z,8Z,11Z,14Z,17Z)/16:3(6Z,9Z,12Z)) (MNXM1091566) + UDP-alpha-D-galactose (MNXM1104754) = 1,2-Diacyl-3-O-galactosyl-sn-glycerol(20:5(5Z,8Z,11Z,14Z,17Z)/16:3(6Z,9Z,12Z)) (MNXM1093380) + UDP (MNXM1102128)
Not balanced or not checked.
Compounds:
- 1,2-Diacyl-sn-glycerol(20:5(5Z,8Z,11Z,14Z,17Z)/16:3(6Z,9Z,12Z)) (MNXM1091566; biggM:12dgr205n3163n4)
- UDP-alpha-D-galactose (MNXM1104754; chebi:66914), C15H22N2O17P2, charge -2, SMILES O=C1C=CN([C@@H]2O[C@H](COP(=O)([O-])OP(=O)([O-])O[C@H]3O[C@H](CO)[C@H](O)[C@H](O)[C@H]3O)[C@@H](O)[C@H]2O)C(=O)N1
- 1,2-Diacyl-3-O-galactosyl-sn-glycerol(20:5(5Z,8Z,11Z,14Z,17Z)/16:3(6Z,9Z,12Z)) (MNXM1093380; biggM:mgdg205n3163n4)
- UDP (MNXM1102128; chebi:58223), C9H11N2O12P2, charge -3, SMILES O=C1C=CN([C@@H]2O[C@H](COP(=O)([O-])OP(=O)([O-])[O-])[C@@H](O)[C@H]2O)C(=O)N1

The same reaction in each source database:
- BiGG MGDGS_EPA_HDTE_h (Monogalactosyldiacylglycerol synthase(20:5(5Z,8Z,11Z,14Z,17Z)/16:3(6Z,9Z,12Z))): H+ + UDP C9H11N2O12P2 + 1,2-Diacyl-3-O-galactosyl-sn-glycerol(20:5(5Z,8Z,11Z,14Z,17Z)/16:3(6Z,9Z,12Z)) = UDPgalactose + 1,2-Diacyl-sn-glycerol(20:5(5Z,8Z,11Z,14Z,17Z)/16:3(6Z,9Z,12Z))
